DRD2/GSK3B/DISC1 pathway modified from Beaulieu et al
Elevated DISC1 transcript levels in PBMCs during acute psychosis in patients with schizophrenia. Ann Olincy, et al. Transl Biomed. 2011;2(1):183. PMC3272882, F3

DRD2/GSK3β/DISC1 pathway modified from Beaulieu et al. [] to inlcude gene names ↓ simulation. ⊥ inhibition. Isoforms of DISC1 that inlude the amino terminal domain responsible for physically interacting with GSK3β may be in a regulatory feedback loop in PBMCs.

Automatic matches of the figure's words to Homo sapiens gene names (unchecked): DRD2, AKT1, DISC1, CTNNB1
Automatic matches of the figure's words to Mus musculus gene names (unchecked): Drd2, Akt1, ac, Disc1, Ctnnb1
